L-tryptophan degradation via kynurenine pathway in Polaromonas naphthalenivorans (strain CJ2)

Class: Amino-acid degradation

Sub-pathway: L-kynurenine from L-tryptophan
Step 1 of 2: Tryptophan 2,3-dioxygenase, gene kynA (Pnap_3020), UniProt A1VRP1, EC 1.13.11.11
  L-tryptophan + O2 = N-formyl-L-kynurenine [RHEA:24536]
  Cofactors: heme
  Evidence for the pathway: by sequence model
Step 2 of 2: Kynurenine formamidase, gene kynB (Pnap_3018), UniProt A1VRN9, EC 3.5.1.9
  N-formyl-L-kynurenine + H2O = L-kynurenine + formate + H(+) [RHEA:13009]
  Cofactors: Zn(2+)
  Evidence for the pathway: by sequence model
